Curated chemical-gene interactions, Comparative Toxicogenomics Database
Organism: Mus musculus

The compound affects the activity of protein:
- Casp3, Casp8, Casp9, Fas (PMID 17454143)

The compound results in increased expression of mRNA:
- Ccnd1, Ctnnb1, Dvl2, Lrp6 (PMID 26498061)

The compound results in decreased expression of mRNA:
- Cebpa, Fasn, Pparg (PMID 26498061)

The compound results in decreased expression of protein:
- Cebpa, Fasn, Pparg (PMID 26498061)

The compound affects the expression of protein:
- Ptgs2, Rela (PMID 17454143)

The compound results in increased expression of protein:
- Ccnd1 (PMID 26498061)

The compound results in increased phosphorylation of protein:
- Gsk3b (PMID 26498061)

The compound affects the expression of mRNA:
- Ptgs2 (PMID 17454143)

Interactions in context:
- the compound inhibits the reaction [TNF protein results in decreased expression of ADIPOQ mRNA] (PMID 21851089)
- the compound inhibits the reaction [TNF protein results in decreased expression of and results in decreased secretion of ADIPOQ protein] (PMID 18577375)
- the compound inhibits the reaction [[APOE protein affects the susceptibility to Dietary Fats] which affects the expression of BAX protein] (PMID 37121058)
- the compound inhibits the reaction [[APOE protein affects the susceptibility to Dietary Fats] which affects the expression of BCL2 protein] (PMID 37121058)
- the compound inhibits the reaction [[APOE protein affects the susceptibility to Dietary Fats] which affects the expression of CASP3 protein] (PMID 37121058)
- the compound inhibits the reaction [[APOE protein affects the susceptibility to Dietary Fats] which affects the expression of RELA protein] (PMID 37121058)
- the compound inhibits the reaction [[APOE protein affects the susceptibility to Dietary Fats] which affects the expression of TRP53 protein] (PMID 37121058)
- the compound inhibits the reaction [TNF protein results in increased phosphorylation of ATF2 protein] (PMID 18577375)
- the compound inhibits the reaction [Testosterone results in decreased expression of BAX protein] (PMID 18030663)
- the compound inhibits the reaction [TNF protein results in increased expression of BAX protein] (PMID 37121058)
- the compound inhibits the reaction [Testosterone results in increased expression of BCL2 protein] (PMID 18030663)
- the compound inhibits the reaction [TNF protein results in decreased expression of BCL2 protein] (PMID 37121058)
- the compound inhibits the reaction [Testosterone results in increased expression of BIRC5 protein] (PMID 18030663)
- the compound inhibits the reaction [Dextran Sulfate results in increased activity of CASP3 protein] (PMID 28421826)
- the compound inhibits the reaction [Testosterone results in decreased expression of CASP3 protein] (PMID 18030663)
- the compound inhibits the reaction [TNF protein results in increased expression of CASP3 protein] (PMID 37121058)
- the compound inhibits the reaction [Testosterone results in decreased expression of CASP9 protein] (PMID 18030663)
- the compound inhibits the reaction [Benzo(a)pyrene results in decreased activity of CAT protein] (PMID 31004597)
- the compound inhibits the reaction [Dextran Sulfate results in decreased activity of CAT protein] (PMID 28421826)
- the compound inhibits the reaction [sodium arsenite results in decreased activity of CAT protein] (PMID 22285432)
- GSK3B protein promotes the reaction [the compound results in decreased expression of CEBPA mRNA] (PMID 26498061)
- GSK3B protein promotes the reaction [the compound results in decreased expression of CEBPA protein] (PMID 26498061)
- the compound results in increased expression of and affects the localization of CTNNB1 protein (PMID 26498061)
- the compound inhibits the reaction [Dextran Sulfate results in decreased expression of FSHB protein] (PMID 28421826)
- GSK3B protein promotes the reaction [the compound results in decreased expression of PPARG mRNA] (PMID 26498061)
- GSK3B protein promotes the reaction [the compound results in decreased expression of PPARG protein] (PMID 26498061)
- GSK3B protein results in increased susceptibility to the compound (PMID 26498061)
- the compound inhibits the reaction [Oxygen deficiency results in decreased expression of HIF1A mRNA] (PMID 21382473)
- the compound inhibits the reaction [Benzo(a)pyrene results in increased expression of IL1B protein] (PMID 31004597)
- the compound inhibits the reaction [Dextran Sulfate results in increased expression of IL1B protein] (PMID 28421826)
- the compound inhibits the reaction [sodium arsenite results in increased expression of IL6 mRNA] (PMID 22285432)
- the compound inhibits the reaction [Dietary Fats results in increased expression of INS1 protein] (PMID 21851089)
- the compound inhibits the reaction [sodium arsenite results in decreased expression of INS1 protein] (PMID 22285432)
- the compound inhibits the reaction [sodium arsenite results in decreased secretion of INS1 protein] (PMID 22285432)
- the compound inhibits the reaction [sodium arsenite results in decreased expression of IRS1 mRNA] (PMID 22285432)
- the compound inhibits the reaction [sodium arsenite results in decreased expression of IRS1 protein] (PMID 22285432)
- the compound inhibits the reaction [sodium arsenite results in decreased expression of IRS2 mRNA] (PMID 22285432)
- the compound inhibits the reaction [sodium arsenite results in decreased expression of IRS2 protein] (PMID 22285432)
- the compound inhibits the reaction [TNF protein results in increased phosphorylation of JUN protein] (PMID 18577375)
- the compound inhibits the reaction [Dextran Sulfate results in increased activity of LDHC protein] (PMID 28421826)
- the compound inhibits the reaction [Dietary Fats results in increased expression of LEP mRNA] (PMID 21851089)
- the compound inhibits the reaction [Dietary Fats results in increased expression of LEP protein] (PMID 21851089)
- the compound inhibits the reaction [Dextran Sulfate results in decreased expression of LHB protein] (PMID 28421826)
- the compound inhibits the reaction [TNF protein results in increased phosphorylation of MAP2K4 protein] (PMID 18577375)
- the compound inhibits the reaction [Benzo(a)pyrene results in increased activity of MPO protein] (PMID 31004597)
- the compound inhibits the reaction [Dextran Sulfate results in increased activity of MPO protein] (PMID 28421826)
- the compound inhibits the reaction [Lipopolysaccharides results in increased activity of [NFKB1 protein binds to RELA protein]] (PMID 18683823)
- the compound inhibits the reaction [Benzo(a)pyrene results in increased expression of NOS2 protein] (PMID 31004597)
- the compound inhibits the reaction [Lipopolysaccharides results in increased expression of NOS2 mRNA] (PMID 18683823)
- the compound inhibits the reaction [Lipopolysaccharides results in increased expression of NOS2 protein] (PMID 18683823)
- the compound inhibits the reaction [Tetradecanoylphorbol Acetate results in increased expression of NOS2 protein] (PMID 18683823)
- the compound inhibits the reaction [sodium arsenite results in decreased expression of PPARG mRNA] (PMID 22285432)
- the compound inhibits the reaction [sodium arsenite results in decreased expression of PPARG protein] (PMID 22285432)
- the compound inhibits the reaction [Benzo(a)pyrene results in increased expression of PTGS2 protein] (PMID 31004597)
- the compound inhibits the reaction [Tetradecanoylphorbol Acetate results in increased expression of PTGS2 protein] (PMID 18683823)
- the compound inhibits the reaction [TNF protein results in increased expression of RELA protein] (PMID 37121058)
- the compound inhibits the reaction [sodium arsenite results in decreased expression of SLC2A4 mRNA] (PMID 22285432)
- the compound inhibits the reaction [sodium arsenite results in decreased expression of SLC2A4 protein] (PMID 22285432)
- the compound inhibits the reaction [Oxygen deficiency results in decreased activity of SOD1 protein] (PMID 21382473)
- the compound inhibits the reaction [Oxygen deficiency results in decreased expression of SOD1 mRNA] (PMID 21382473)
- the compound inhibits the reaction [Oxygen deficiency results in decreased activity of SOD2 protein] (PMID 21382473)
- the compound inhibits the reaction [Oxygen deficiency results in decreased expression of SOD2 mRNA] (PMID 21382473)
- the compound inhibits the reaction [Benzo(a)pyrene results in increased expression of TNF protein] (PMID 31004597)
- the compound inhibits the reaction [Dextran Sulfate results in increased expression of TNF protein] (PMID 28421826)
- the compound inhibits the reaction [sodium arsenite results in increased expression of TNF mRNA] (PMID 22285432)
- the compound inhibits the reaction [sodium arsenite results in increased expression of TNF protein] (PMID 22285432)
- the compound inhibits the reaction [TNF protein results in increased expression of TRP53 protein] (PMID 37121058)
- the compound inhibits the reaction [Testosterone results in decreased expression of TRP53 protein] (PMID 18030663)

Effects on cell and tissue processes:
- the compound inhibits the reaction [Dextran Sulfate results in decreased acid phosphatase activity], in Testis (PMID 28421826)
- the compound inhibits the reaction [Dextran Sulfate results in decreased alkaline phosphatase activity], in Testis (PMID 28421826)
- the compound inhibits the reaction [TNF protein results in increased apoptotic process], in Aorta, Myocytes, Smooth Muscle, Cell Line (PMID 37121058)
- the compound inhibits the reaction [TNF protein results in decreased cellular metabolic process], in Aorta, Myocytes, Smooth Muscle, Cell Line (PMID 37121058)
- the compound results in decreased cellular metabolic process, in Aorta, Myocytes, Smooth Muscle, Cell Line (PMID 37121058)
- the compound inhibits the reaction [Benzo(a)pyrene results in decreased glutathione biosynthetic process], in Colon (PMID 31004597)
- the compound inhibits the reaction [[Dextran Sulfate affects glutathione metabolic process] which results in decreased abundance of Glutathione], in Testis (PMID 28421826)
- the compound inhibits the reaction [Dextran Sulfate results in decreased glutathione peroxidase activity], in Testis (PMID 28421826)
- the compound inhibits the reaction [Benzo(a)pyrene results in decreased glutathione transferase activity], in Colon (PMID 31004597)
- the compound inhibits the reaction [[Dextran Sulfate affects hydrogen peroxide metabolic process] which results in increased abundance of Hydrogen Peroxide], in Testis (PMID 28421826)
- the compound inhibits the reaction [[Dextran Sulfate affects lipid catabolic process] which results in increased abundance of Malondialdehyde], in Testis (PMID 28421826)
- the compound inhibits the reaction [Benzo(a)pyrene results in increased lipid oxidation], in Colon (PMID 31004597)
- the compound inhibits the reaction [Benzo(a)pyrene results in increased nitric oxide biosynthetic process], in Colon (PMID 31004597)
- the compound inhibits the reaction [[Dextran Sulfate affects nitric oxide metabolic process] which results in increased abundance of Nitric Oxide], in Testis (PMID 28421826)
- the compound results in increased positive regulation of canonical Wnt signaling pathway, in 3T3-L1 Cells (PMID 26498061)
- the compound results in decreased positive regulation of fat cell differentiation, in 3T3-L1 Cells (PMID 26498061)
- GSK3B protein promotes the reaction [the compound results in decreased positive regulation of fat cell differentiation], in 3T3-L1 Cells (PMID 26498061)
- the compound results in decreased positive regulation of lipid storage, in 3T3-L1 Cells (PMID 26498061)
- the compound inhibits the reaction [Dextran Sulfate results in decreased spermatogenesis], in Epididymis (PMID 28421826)
- the compound inhibits the reaction [Dextran Sulfate results in decreased sperm motility], in Epididymis (PMID 28421826)
- the compound inhibits the reaction [Benzo(a)pyrene results in decreased superoxide dismutase activity], in Colon (PMID 31004597)
- the compound inhibits the reaction [Dextran Sulfate results in decreased superoxide dismutase activity], in Testis (PMID 28421826)
- the compound results in increased superoxide dismutase activity, in Testis (PMID 28421826)
- the compound inhibits the reaction [[Dextran Sulfate affects testosterone biosynthetic process] which results in decreased abundance of Testosterone], in Plasma (PMID 28421826)

Compound: gingerol (MeSH C007845)
